UMP biosynthesis via de novo pathway in Pseudomonas syringae pv. tomato (strain ATCC BAA-871 / DC3000)

Class: Pyrimidine metabolism

Sub-pathway: (S)-dihydroorotate from bicarbonate
Step 1 of 3: Carbamoyl phosphate synthase small chain, gene carA (PSPTO_4502), UniProt Q87WP3, EC 6.3.5.5
  hydrogencarbonate + L-glutamine + 2 ATP + H2O = carbamoyl phosphate + L-glutamate + 2 ADP + phosphate + 2 H(+) [RHEA:18633]
  L-glutamine + H2O = L-glutamate + NH4(+) [RHEA:15889]
  Evidence for the pathway: by sequence model
Step 1 of 3: Carbamoyl phosphate synthase large chain, gene carB (PSPTO_4501), UniProt Q87WP4, EC 6.3.4.16, 6.3.5.5
  hydrogencarbonate + L-glutamine + 2 ATP + H2O = carbamoyl phosphate + L-glutamate + 2 ADP + phosphate + 2 H(+) [RHEA:18633]
  hydrogencarbonate + NH4(+) + 2 ATP = carbamoyl phosphate + 2 ADP + phosphate + 2 H(+) [RHEA:18029]
  Cofactors: Mg(2+), Mn(2+)
  Function: Large subunit of the glutamine-dependent carbamoyl phosphate synthetase (CPSase). CPSase catalyzes the formation of carbamoyl phosphate from the ammonia moiety of glutamine, carbonate, and phosphate donated by ATP, constituting the first step of 2 biosynthetic pathways, one leading to arginine and/or urea and the other to pyrimidine nucleotides. The large subunit (synthetase) binds the substrates ammonia (free or transferred from glutamine from the small subunit), hydrogencarbonate and ATP and carries out an ATP-coupled ligase reaction, activating hydrogencarbonate by forming carboxy phosphate which reacts with ammonia to form carbamoyl phosphate.
  Evidence for the pathway: by sequence model
Step 2 of 3: Aspartate carbamoyltransferase catalytic subunit, gene pyrB (PSPTO_5040), UniProt Q87V99, EC 2.1.3.2
  carbamoyl phosphate + L-aspartate = N-carbamoyl-L-aspartate + phosphate + H(+) [RHEA:20013]
  Evidence for the pathway: by sequence model
Step 3 of 3: Dihydroorotase, gene pyrC (PSPTO_4157), UniProt Q87XM1, EC 3.5.2.3
  (S)-dihydroorotate + H2O = N-carbamoyl-L-aspartate + H(+) [RHEA:24296]
  Cofactors: Zn(2+)
  Function: Catalyzes the reversible cyclization of carbamoyl aspartate to dihydroorotate.
  Evidence for the pathway: by sequence model

Sub-pathway: orotate from (S)-dihydroorotate (quinone route)
Step 1 of 1: Dihydroorotate dehydrogenase (quinone), gene pyrD (PSPTO_2309), UniProt Q883P1, EC 1.3.5.2
  (S)-dihydroorotate + a quinone = orotate + a quinol [RHEA:30187]
  Cofactors: FMN
  Location: Cell membrane; Peripheral membrane protein
  Evidence for the pathway: by sequence model

Sub-pathway: UMP from orotate
Step 1 of 2: Orotate phosphoribosyltransferase, gene pyrE (PSPTO_0080), UniProt Q88BD7, EC 2.4.2.10
  orotidine 5'-phosphate + diphosphate = orotate + 5-phospho-alpha-D-ribose 1-diphosphate [RHEA:10380]
  Cofactors: Mg(2+)
  Evidence for the pathway: by sequence model
Step 2 of 2: Orotidine 5'-phosphate decarboxylase, gene pyrF (PSPTO_2028), UniProt Q884R0, EC 4.1.1.23
  orotidine 5'-phosphate + H(+) = UMP + CO2 [RHEA:11596]
  Evidence for the pathway: by sequence model
